Reaction: H(+) (MNXM1) + NADPH (MNXM738702) + a trans-Delta2-meromycolyl-[acp] (MNXM744054) = NADP(+) (MNXM5) + an acyl-[acp domain within a fatty acid synthase] (MNXM743784)
Mass and charge balanced.

The same reaction in each source database:
- MetaCyc: an acyl-[acp domain within a fatty acid synthase] + NADP+ <= a trans-2,3-dehydroacyl-[acp domain within a fatty acid synthase] + NADPH + H+

Names: fatty-acid synthase system; fatty-acyl-CoA synthase system
EC numbers: 2.3.1.85 (fatty-acid synthase system); 2.3.1.86 (fatty-acyl-CoA synthase system)
Source identifiers: MetaCyc RXN66-647
MetaNetX MNXR165367
